Hepatic fructose metabolism: A highly lipogenic pathway
Fructose, insulin resistance, and metabolic dyslipidemia. Heather Basciano, et al. Nutr Metab (Lond). 2005;2:5-5. PMC552336, Figure 2

Hepatic fructose metabolism: A highly lipogenic pathway. Fructose is readily absorbed from the diet and rapidly metabolized principally in the liver. Fructose can provide carbon atoms for both the glycerol and the acyl portions of triglyceride. Fructose is thus a highly efficient inducer of de novo lipogenesis. High concentrations of fructose can serve as a relatively unregulated source of acetyl CoA. In contrast to glucose, dietary fructose does NOT stimulate insulin or leptin (which are both important regulators of energy intake and body adiposity). Stimulated triglyceride synthesis is likely to lead to hepatic accumulation of triglyceride, which has been shown to reduce hepatic insulin sensitivity, as well as increased formation of VLDL particles due to higher substrate availability, increased apoB stability, and higher MTP, the critical factor in VLDL assembly.

Automatic matches of the figure's words to Homo sapiens gene names (unchecked): MTTP, APOB
